# N2-(2-carboxyethyl)arginine synthase
EC 2.5.1.66
Class: Transferases > Transferring alkyl or aryl groups, other than methyl groups > Transferring alkyl or aryl groups, other than methyl groups (only sub-subclass identified to date)
Systematic name: glyceraldehyde-3-phosphate:L-arginine N2-(2-hydroxy-3-oxopropyl) transferase (2-carboxyethyl-forming)
Also called: CEAS; N2-(2-carboxyethyl)arginine synthetase; CEA synthetase; glyceraldehyde-3-phosphate:L-arginine 2-N-(2-hydroxy-3-oxopropyl) transferase (2-carboxyethyl-forming)

Reaction
* D-glyceraldehyde 3-phosphate + L-arginine = N2-(2-carboxyethyl)-L-arginine + phosphate

Reactions in KEGG
* D-Glyceraldehyde 3-phosphate + L-Arginine <=> L-N2-(2-Carboxyethyl)arginine + Orthophosphate (R05465)

Substrates
* D-glyceraldehyde 3-phosphate; L-arginine

Products
* N2-(2-carboxyethyl)-L-arginine; phosphate

Pathways
* Clavulanic acid biosynthesis (map00331)
* Metabolic pathways (map01100)
* Biosynthesis of secondary metabolites (map01110)

Comment
* The enzyme requires thiamine diphosphate and catalyses the first step in the clavulanic-acid-biosynthesis pathway. The 2-hydroxy-3-oxo group transferred from glyceraldehyde 3-phosphate is isomerized during transfer to form the 2-carboxyethyl group.

Orthologs
* N2-(2-carboxyethyl)arginine synthase (ceaS, K12673)

History
* EC 2.5.1.66 created 2004

References
* Caines ME et al. Crystal structure and mechanistic implications of N2-(2-carboxyethyl)arginine synthase, the first enzyme in the clavulanic acid biosynthesis pathway. J Biol Chem 279:5685-92 (2004) PMID:14623876
* Khaleeli N et al. Origin of the beta-lactam carbons in clavulanic acid from an unusual thiamine pyrophosphate-mediated reaction. J Am Chem Soc 121:9223-9224 (1999)
